Infection of endothelial cells by pathogenic microorganisms triggers the activation of the NFKB pathway, resulting in increased levels of HIF-1A
Unraveling the role of HIF-1α in sepsis: from pathophysiology to potential therapeutics—a narrative review. Hang Ruan, et al. Crit Care. 2024;28(NA). PMC10976824, F2

The infection of endothelial cells by pathogenic microorganisms triggers the activation of the NF-κB pathway, resulting in increased levels of HIF-1α. The figure mainly illustrates the pathways through which bacteria, viruses, fungi, and cytokines activate the NF-κB pathway: (1) The TLR activation by bacterial infection recruits the adaptor protein MyD88 (myeloid differentiation primary response 88) to propagate downstream signals. MyD88 subsequently activates a series of kinases, leading to the activation and nuclear translocation of nuclear factor-κB (NF-κB), a transcription factor that regulates the expression of several pro-inflammatory genes. (2) RIG-I plays a crucial role in initiating the innate antiviral immune response by serving as a key pattern recognition receptor for host recognition of viruses. RIG-I recognizes the RNA component of viruses and transmits signals by interacting with the downstream signaling molecule MAVS through its own CARD. This process activates the cellular transcription factors IRF-3 and NF-κB, allowing them to enter the nucleus. (3) Recognition of β-1–3-glucan in the fungal cell wall by dectin-1 enables the sensing of fungal pathogens and initiates host immune responses. Dectin-1 triggers the downstream signaling pathways of Syk and Raf1, which subsequently modulate the activation of both classical and non-classical NF-κB signaling pathways. (4) Upon activation by TNF-α, the TNFR1 triggers the formation of a signaling complex that induces a cellular response. In the assembly of Complex I, the activated TNFR1 binds to TRADD (TNFRSF1A-associated via death domain), followed by the interaction with a variety of components, such as receptor-interacting protein kinase 1 (RIPK1). This signaling pathway activates NF-κB and MAPK

Text mining of the figure suggests these Homo sapiens genes: TLR6, TLR2, TLR1, TLR4, MAL, MYD88, SRC, SYK, RIPK1, TNF, TRADD, TRAF2, IRAK4, MAVS, TRAF6, CARD9, MALT1, BCL10
